One subsystem of OptFlux repository model iAC560, a genome-scale metabolic model of Leishmania major strain Friedlin: 21 reactions and 20 genes.

reaction | equation | compartment | EC | gene rule | PMID
O-acetylhomoserine (thiol)-lyase | O Acetyl L homoserine + Hydrogen sulfide → Acetate + L Homocysteine | cytosol | 4.2.99.8 | LmjF35.3230 | -
adenosylhomocysteinase | S Adenosyl L homocysteine + H2O ⇌ Adenosine + L Homocysteine | cytosol | 3.3.1.1 | LmjF36.3910 | -
cystathionine b-synthase | L Homocysteine + L Serine → L Cystathionine + H2O | cytosol | 4.2.1.22 | LmjF17.0250 | -
cystathionine b-lyase | L Cystathionine + H2O → L Homocysteine + Ammonium + Pyruvate | cytosol | 4.4.1.8 | LmjF14.0460 or LmjF32.2640 | -
homocysteine S-methyltransferase | S Adenosyl L methionine + L Homocysteine → S Adenosyl L homocysteine + H + L Methionine | cytosol | 2.1.1.10 | LmjF36.6310 | -
methionine adenosyltransferase | ATP + H2O + L Methionine → S Adenosyl L methionine + Phosphate + Diphosphate | cytosol | 2.5.1.6 | LmjF30.3520 or LmjF30.3500 | -
Adenosylmethionine decarboxylase | S Adenosyl L methionine + H → S Adenosylmethioninamine + CO2 | cytosol | 4.1.1.50 | LmjF30.3110 or LmjF30.3120 | -
spermidine synthase | S Adenosylmethioninamine + Putrescine → 5 Methylthioadenosine + H + Spermidine | cytosol | 2.5.1.16 | LmjF04.0580 | -
5'-methylthioadenosine phosphorylase | 5 Methylthioadenosine + Phosphate → 5 Methylthio 5 deoxy D ribose 1 phosphate + Adenine | cytosol | 2.4.2.28 | LmjF05.0830 | -
5-methylthioribose-1-phosphate isomerase | 5 Methylthio 5 deoxy D ribose 1 phosphate ⇌ 5 Methylthio 5 deoxy D ribulose 1 phosphate | cytosol | 5.3.1.23 | LmjF36.4930 | -
5-Methylthio-5-deoxy-D-ribulose 1-phosphate dehydratase | 5 Methylthio 5 deoxy D ribulose 1 phosphate → 2 3 diketo5 methylthio 1 phosphopentane + H2O | cytosol | 4.2.1.109 | LmjF28.1840 | -
enolase-phosphatase E-1 | 2 3 diketo5 methylthio 1 phosphopentane + H2O → 1 2 dihydroxy 3 keto 5 methylthiopentene + 2 H + Phosphate | cytosol | - | LmjF36.5910 | -
1,2-dihydroxy-3-keto-5-methylthiopentene dioxygenase (2-keto-4-methylthiobutyrate) | 1 2 dihydroxy 3 keto 5 methylthiopentene + O2 → 2 keto 4 methylthiobutyrate + Formate | cytosol | - | LmjF34.4600 or LmjF20.0970 | -
methionine synthase | 5 Methyltetrahydrofolate + L Homocysteine → H + L Methionine + 5 6 7 8 Tetrahydrofolate | cytosol | 2.1.1.13 | LmjF07.0090 | -
5-methyltetrahydropteroyltriglutamate-homocysteine S-methyltransferase | 5 Methyltetrahydropteroyltri L glutamate + L Homocysteine → L Methionine + Tetrahydropteroyltri L glutamate | cytosol | 2.1.1.14 | LmjF31.0010 | -
O-succinylhomoserine lyase (H2S) | Hydrogen sulfide + O Succinyl L homoserine ⇌ L Homocysteine + Succinate | cytosol | 4.2.99.9 | LmjF35.3230 | -
O-succinylhomoserine lyase (elimination), reversible | H2O + O Succinyl L homoserine ⇌ 2 Oxobutanoate + H + Ammonium + Succinate | cytosol | 4.2.99.9 | LmjF35.3230 | -
cystathionine g-lyase | L Cystine + H2O → Ammonium + Pyruvate + Thiocysteine | cytosol | 4.4.1.1 | LmjF14.0460 or LmjF32.2640 | -
L-Serine hydro-lyase (adding homocysteine) | H + Hydrogen sulfide + L Serine ⇌ L Cysteine + H2O | cytosol | 4.2.1.22 | LmjF17.0250 | -
O-succinylhomoserine lyase (L-cysteine) | L Cysteine + O Succinyl L homoserine → L Cystathionine + H + Succinate | cytosol | 4.2.99.9 | LmjF35.3230 | -
methionyl-tRNA synthetase, mitochondrial | ATP + L Methionine + tRNA Met HOX → AMP + L Methionyl tRNA Met + Diphosphate | mitochondria | 6.1.1.10 | LmjF21.0810 | -

Subsystem: *Methionine Metabolism